GCV2 (SGD:S000004801)
GO-CAM causal activity model. Organism: Saccharomyces cerevisiae S288C.

Annotated activities:
- GCV2 has glycine dehydrogenase (decarboxylating) activity [PMID 8830251]
- GCV2 acts in glycine decarboxylation via glycine cleavage system [PMID 8830251]
- GCV2 acts in one-carbon metabolic process [PMID 10871621]
Other statements:
- GCV2 (located in mitochondrion) [PMID 14576278]
- glycine dehydrogenase (decarboxylating) activity